# AM-6494
Type: synthetic organic

Targets:
- beta-secretase 1 [Bace1] (inhibitor, inhibition; pIC50 9.4; mouse; PMID 31589043)
- beta-secretase 1 [Bace1] (inhibitor, inhibition; pIC50 9.2; rat; PMID 31589043)
- beta-secretase 1 [BACE1] (inhibitor, inhibition; pIC50 9.4; human; PMID 31589043)
- beta-secretase 2 [BACE2] (inhibitor, inhibition; pIC50 7.7; human; PMID 31589043)